EC 4.2.1.9: dihydroxy-acid dehydratase (BRENDA) (part 2 of 2)
Reaction: 2,3-Dihydroxy-3-methylbutanoate = 3-methyl-2-oxobutanoate + H2O

Protein in Methanococcus aeolicus: studied in [Xing 1991]
Natural substrates and products in Methanococcus aeolicus: 2,3-dihydroxyisovalerate -> ? [Xing 1991]
Substrates and products in Methanococcus aeolicus: 2,3-dihydroxy-3-methylbutanoate -> 2-oxoisovalerate + H2O [Xing 1991]; 2,3-dihydroxy-3-methylpentanoate -> 3-methyl-2-oxopentanoate + H2O [Xing 1991]
Metals and ions in Methanococcus aeolicus: Co2+ (divalent cation required. Mg2+, Mn2+, Ni2+, Co2+, and Fe2+ are nearly equally effective) [Xing 1991]; Fe2+ (divalent cation required. Mg2+, Mn2+, Ni2+, Co2+, and Fe2+ are nearly equally effective) [Xing 1991]; Mg2+ (divalent cation required. Mg2+, Mn2+, Ni2+, Co2+, and Fe2+ are nearly equally effective) [Xing 1991]; Mn2+ (divalent cation required. Mg2+, Mn2+, Ni2+, Co2+, and Fe2+ are nearly equally effective) [Xing 1991]; Ni2+ (divalent cation required. Mg2+, Mn2+, Ni2+, Co2+, and Fe2+ are nearly equally effective) [Xing 1991]
Inhibitors (-) in Methanococcus aeolicus: Cu2+ (strong) [Xing 1991]; KCN [Xing 1991]
KM in Methanococcus aeolicus: 2.8 mM for 2,3-dihydroxyisovalerate [Xing 1991]
Specific activity in Methanococcus aeolicus: 1.63 µmol/min/mg [Xing 1991]
pH optimum in Methanococcus aeolicus: 7.5 [Xing 1991]
pH range in Methanococcus aeolicus: 6-9 (pH 6.0: about 30% of maximal activity, pH 9.0: about 35% of maximal activity) [Xing 1991]
Oxidation stability in Methanococcus aeolicus: 5% O2, at 25°C, half-life: less than 6 min, under anaerobic conditions the enzyme is stable for more than 8 days [Xing 1991]

Protein in Aspergillus fumigatus: studied in [Oliver 2012]
Substrates and products in Aspergillus fumigatus: L-threonate -> ? [Oliver 2012]
Inhibitors (-) in Aspergillus fumigatus: 2-hydroxy-3-methylbutyric acid [Oliver 2012]
IC50 in Aspergillus fumigatus: 8 mM for 2-hydroxy-3-methylbutyric acid (pH 8, 22°C) [Oliver 2012]
KM in Aspergillus fumigatus: 10.1 mM for L-threonate (pH 8, 22°C) [Oliver 2012]
Specific activity in Aspergillus fumigatus: 18 µmol/min/mg (pH 8, 22°C) [Oliver 2012]
Function in Aspergillus fumigatus: malfunction (deletion Dilv3A strain requires supplementation with isoleucine and valine for growth) [Oliver 2012]; malfunction (mutants lacking AfIlv3A and ilv3B exhibit reduced levels of virulence in murine infection models) [Oliver 2012]
Localisation in Aspergillus fumigatus: mitochondrion (predicted localisation) [Oliver 2012]
Molecular weight in Aspergillus fumigatus: 65000 Da (SDS-PAGE, recombinant enzyme) [Oliver 2012]
Cloning in Aspergillus fumigatus: recombinant expression in Escherichia coli as a His-tagged fusion protein [Oliver 2012]
Names used in Aspergillus fumigatus: AfIlv3A [Oliver 2012]; AFUA_2G2410 [Oliver 2012]; DHAD [Oliver 2012]; dihydroxyacid dehydratase [Oliver 2012]; ilvC [Oliver 2012]

Protein in Cupriavidus necator: studied in [Wixom 1971b]; ilvD (Q0K7F8) [Lu 2015]
Substrates and products in Cupriavidus necator: 2,3-dihydroxy-3-methylbutanoate -> 2-oxoisovalerate + H2O [Wixom 1971b]; 2,3-dihydroxy-3-methylpentanoate -> 3-methyl-2-oxopentanoate + H2O [Wixom 1971b]; 2,3-dihydroxyisovalerate -> 2-oxoisovalerate + H2O [Lu 2015]
Inhibitors (-) in Cupriavidus necator: L-leucine [Lu 2015]; L-valine [Lu 2015]
IC50 in Cupriavidus necator: 128 mM for L-leucine (pH 7.0, 30°C) [Lu 2015]; 131 mM for L-valine (pH 7.0, 30°C) [Lu 2015]
KM in Cupriavidus necator: 2.7 mM for 2,3-dihydroxyisovalerate (pH 7.0, 30°C) [Lu 2015]
Specific activity in Cupriavidus necator: 3.4 µmol/min/mg (pH 7.0, 30°C) [Lu 2015]
Cloning in Cupriavidus necator: expression in Escherichia coli [Lu 2015]
Names used in Cupriavidus necator: DHAD [Lu 2015]; H16_A2987 (locus name) [Lu 2015]; IlvD [Lu 2015]

Protein in Salmonella enterica subsp. enterica serovar Typhimurium: studied in [Armstrong 1974, Armstrong 1977, Armstrong 1985]
Reaction and mechanism in Salmonella enterica subsp. enterica serovar Typhimurium: 2,3-dihydroxy-3-methylbutanoate = 3-methyl-2-oxobutanoate + H2O (stereochemistry, elimination and protonation steps are stereospecific, enol-keto conversion takes place with proton addition at C-3 to the same face of the enol as that of the departing hydroxy-group) [Armstrong 1977]
Natural substrates and products in Salmonella enterica subsp. enterica serovar Typhimurium: 2,3-dihydroxy-3-methylpentanoate -> ? (2R,3R-(2,3)-dihydroxy-3-methylpentanoate) [Armstrong 1985]
Substrates and products in Salmonella enterica subsp. enterica serovar Typhimurium: 2,3-dihydroxy-3-methylbutanoate -> 2-oxoisovalerate + H2O [Armstrong 1974, Armstrong 1985]; 2,3-dihydroxy-3-methylpentanoate -> 3-methyl-2-oxopentanoate + H2O [Armstrong 1974]; 2,3-dihydroxy-3-methylbutanoate -> 2-oxoisovalerate + H2O (no activity with 2S-2,3-dihydroxy-3-methylbutanoate) [Armstrong 1977]; 2,3-dihydroxy-3-methylbutanoate -> 2-oxoisovalerate + H2O (2R-2,3-dihydroxy-3-methylbutanoate) [Armstrong 1977]; 2,3-dihydroxy-3-methylpentanoate -> 3-methyl-2-oxopentanoate + H2O (2R,3R-dihydroxy-3-methylpentanoate, 2R,3S-dihydroxy-3-methylpentanoate, no activity with isomers with 2S configuration) [Armstrong 1977]; (+)-2,3-dihydroxy-3-ethylpentanoate -> ? (20% of the activity with 2,3-dihydroxyisovalerate) [Armstrong 1985]; 2,3-dihydroxy-3-methylpentanoate -> 3-methyl-2-oxopentanoate + H2O (2R,3R-(2,3)-dihydroxy-3-methylpentanoate, at 45% of the activity with 2,3-dihydroxyisovalerate) [Armstrong 1985]; threo-2,3-dihydroxybutanoate -> ? (at 45% of the activity with 2,3-dihydroxyisovalerate) [Armstrong 1985]

Protein in Saccharolobus solfataricus P2: ilvD (Q97UB2) [Kim 2006, Carsten 2015]
Natural substrates and products in Saccharolobus solfataricus P2: dihydroxy-acid dehydratase is one of the key enzymes involved in the biosynthetic pathway of the branched chain amino acids [Kim 2006]; 2,3-dihydroxy-3-methylbutanoate -> 3-methyl-2-oxobutanoate + H2O (biosynthesis pathway of the branched chain amino acids valine and isoleucine) [Carsten 2015]
Substrates and products in Saccharolobus solfataricus P2: D-arabonate -> ? [Kim 2006]; D-fuconate -> ? [Kim 2006]; D-Glucuronate -> ? [Kim 2006]; D-xylonate -> ? [Kim 2006]; 2,3-dihydroxy-3-methylbutanoate -> 3-methyl-2-oxobutanoate + H2O [Carsten 2015]; D-gluconate -> 2-dehydro-3-deoxy-D-gluconate + H2O [Carsten 2015]; D-glycerate -> pyruvate + H2O (the enzyme catalyzes the non-natural dehydration of D-glycerate to pyruvate) [Carsten 2015]

Protein in Hevea brasiliensis: A0A481UJA7 [Wu 2018]
Natural substrates and products in Hevea brasiliensis: 2,3-dihydroxy-3-methylbutanoate -> 3-methyl-2-oxobutanoate + H2O (the enzyme is implicated in latex metabolism) [Wu 2018]
Substrates and products in Hevea brasiliensis: 2,3-dihydroxy-3-methylbutanoate -> 3-methyl-2-oxobutanoate + H2O [Wu 2018]
Function in Hevea brasiliensis: metabolism (the enzyme is implicated in latex metabolism) [Wu 2018]
Expression in Hevea brasiliensis: up-regulated (rubber yields and/or yield characteristics are significantly positively correlated with expression levels) [Wu 2018]
Source tissue in Hevea brasiliensis: leaf (strongly expressed in leaves) [Wu 2018]
Names used in Hevea brasiliensis: DHAD [Wu 2018]

Protein in Cereibacter sphaeroides / Rhodospirillum rubrum: studied in [Wixom 1971b]
Substrates and products in Cereibacter sphaeroides / Rhodospirillum rubrum: 2,3-dihydroxy-3-methylbutanoate -> 2-oxoisovalerate + H2O [Wixom 1971b]; 2,3-dihydroxy-3-methylpentanoate -> 3-methyl-2-oxopentanoate + H2O [Wixom 1971b]
Source tissue in Cereibacter sphaeroides / Rhodospirillum rubrum: culture condition:acetate-grown cell (acetate as the main carbon source) [Wixom 1971b]
pH optimum in Cereibacter sphaeroides / Rhodospirillum rubrum: 8.2 [Wixom 1971b]

Protein in Arabidopsis thaliana: DHAD (Q9LIR4) [Gao 2018, Zhang 2015]
Cofactors in Arabidopsis thaliana: [2Fe-2S]-center (DHAD can accommodate [Fe2S2] and [Fe4S4] clusters. Only the [Fe2S2] cluster-bound form is catalytically active. The [Fe2S2] cluster is coordinated by at least one non-cysteinyl ligand, which can be replaced by the thiol group(s) of dithiothreitol. [Fe2S2] cluster-containing NFU2 protein is likely the physiological cluster donor for in vivo maturation of DHAD) [Gao 2018]
Function in Arabidopsis thaliana: physiological function (complete gene disruption causes partial sterility in both male and female gametophyte phases. Reduced expression of DHAD in knockdown mutants results in a reduction in the accumulation of all three branched-chain amino acid in roots and leads to a shorter root phenotype. The knockdown mutants become hypersensitive to salt stress, not to heavy metal stress) [Zhang 2015]
Source tissue in Arabidopsis thaliana: DHAD is highly expressed in most vegetative and reproductive tissues [Zhang 2015]
Names used in Arabidopsis thaliana: AT3G23940 [Zhang 2015]

Protein in Klebsiella aerogenes: studied in [Wixom 1971a]
Substrates and products in Klebsiella aerogenes: 2,3-dihydroxy-3-methylbutanoate -> 2-oxoisovalerate + H2O [Wixom 1971a]; 2,3-dihydroxy-3-methylpentanoate -> 3-methyl-2-oxopentanoate + H2O [Wixom 1971a]
Specific activity in Klebsiella aerogenes: rapid and sensitive assay [Wixom 1971a]

Protein in Saccharomyces cerevisiae: studied in [Ryan 1974]
Substrates and products in Saccharomyces cerevisiae: 2,3-dihydroxy-3-methylbutanoate -> 2-oxoisovalerate + H2O [Ryan 1974]; 2,3-dihydroxy-3-methylpentanoate -> 3-methyl-2-oxopentanoate + H2O [Ryan 1974]
Localisation in Saccharomyces cerevisiae: mitochondrion [Ryan 1974]

Protein in Methanococcus maripaludis / Methanococcus voltae: studied in [Xing 1991]
Natural substrates and products in Methanococcus maripaludis / Methanococcus voltae: 2,3-dihydroxyisovalerate -> ? [Xing 1991]
Substrates and products in Methanococcus maripaludis / Methanococcus voltae: 2,3-dihydroxy-3-methylbutanoate -> 2-oxoisovalerate + H2O [Xing 1991]; 2,3-dihydroxy-3-methylpentanoate -> 3-methyl-2-oxopentanoate + H2O [Xing 1991]

Protein in Corynebacterium glutamicum ATCC 13032: ilvD (Q8NQZ9) (gene ilvD) [Denina 2010]
Natural substrates and products in Corynebacterium glutamicum ATCC 13032: 2,3-dihydroxy-3-methylbutanoate -> 3-methyl-2-oxobutanoate + H2O (product: i.e. 2-ketoisovalerate) [Denina 2010]
Substrates and products in Corynebacterium glutamicum ATCC 13032: 2,3-dihydroxy-3-methylbutanoate -> 3-methyl-2-oxobutanoate + H2O (product: i.e. alpha-ketoisovalerate) [Denina 2010]; reaction product determination by formation of 2,4-dinitrophenylhydrazone from the keto acid product resulting in 2-ketoisovalerate-dinitrophenylhydrazone [Denina 2010]

Protein in Achromobacter ruhlandii / Acidovorax facilis / Chromatium sp. / Chromatium sp. D / Paracoccus denitrificans: studied in [Wixom 1971b]
Substrates and products in Achromobacter ruhlandii / Acidovorax facilis / Chromatium sp. / Chromatium sp. D / Paracoccus denitrificans: 2,3-dihydroxy-3-methylbutanoate -> 2-oxoisovalerate + H2O [Wixom 1971b]; 2,3-dihydroxy-3-methylpentanoate -> 3-methyl-2-oxopentanoate + H2O [Wixom 1971b]

Protein in Acinetobacter sp.: wild type strain BD-413 [Twarog 1972]
Substrates and products in Acinetobacter sp.: 2,3-dihydroxy-3-methylbutanoate -> 2-oxoisovalerate + H2O [Twarog 1972]; 2,3-dihydroxy-3-methylpentanoate -> 3-methyl-2-oxopentanoate + H2O [Twarog 1972]

Protein in Acinetobacter sp. 15150: studied in [Twarog 1972]
Substrates and products in Acinetobacter sp. 15150: 2,3-dihydroxy-3-methylbutanoate -> 2-oxoisovalerate + H2O [Twarog 1972]; 2,3-dihydroxy-3-methylpentanoate -> 3-methyl-2-oxopentanoate + H2O [Twarog 1972]

Protein in Mycobacterium tuberculosis H37Rv: gene Rv0189c or ilvD [Singh 2011]
Substrates and products in Mycobacterium tuberculosis H37Rv: DL-2,3-dihydroxyisovalerate -> ? [Singh 2011]

References:
[Wixom 1971a] Wixom, R.L.; Garrett, J.L.; Fetzek, J.P. A rapid determination of dihydroxyacid dehydratase activity in microbial cell suspensions (1971), Anal. Biochem., 42, 262-274.
[Wixom 1971b] Wixom, R.L.; Heinemann, M.A.; Semeraro, R.J.; Joseph, A.A. Studies in valine biosynthesis. IX. The enzymes in photosynthetic and autotrophic bacteria (1971), Biochim. Biophys. Acta, 244, 532-546.
[Twarog 1972] Twarog, R. Enzymes of the isoleucine-valine pathway in Acinetobacter (1972), J. Bacteriol., 111, 37-46.
[Armstrong 1974] Armstrong, F.B. Stereochemistry of the reductoisomerase and alpha,beta-dihydroxyacid dehydratase-catalysed steps in valine and isoleucine biosynthesis. Observation of a novel tertiary ketol rearrangement (1974), J. Chem. Soc. Chem. Commun., 1974, 351-352.
[Ryan 1974] Ryan, E.D.; Kohlhaw, G.B. Subcellular localization of isoleucine-valine biosynthetic enzymes in yeast (1974), J. Bacteriol., 120, 631-637.
[Armstrong 1977] Armstrong, F.B.; Muller, U.S.; Reary, J.B.; Whitehouse, D.; Crout, D.H.G. Stereoselectivity and stereospecificity of the alpha,beta-dihydroxyacid dehydratase from Salmonella typhimurium (1977), Biochim. Biophys. Acta, 498, 282-293.
[Armstrong 1985] Armstrong, F.B.; Lipscomb, E.L.; Crout, D.H.G.; Morgan, P.J. Structure-activity studies with alpha,beta-dihydroxyacid dehydratase of Salmonella typhimurium (1985), J. Chem. Soc. Perkin Trans., 1, 691-696.
[Xing 1991] Xing, R.; Whitman, W.B. Characterization of enzymes of the branched-chain amino acid biosynthetic pathway in Methanococcus spp (1991), J. Bacteriol., 173, 2086-2092.
[Kim 2006] Kim, S.; Lee, S.B. Catalytic promiscuity in dihydroxy-acid dehydratase from the thermoacidophilic archaeon Sulfolobus solfataricus (2006), J. Biochem., 139, 591-596.
[Denina 2010] Denina, I.; Paegle, L.; Prouza, M.; Holatko, J.; Patek, M.; Nesvera, J.; Ruklisha, M. Factors enhancing L-valine production by the growth-limited L-isoleucine auxotrophic strain Corynebacterium glutamicum DeltailvA DeltapanB ilvNM13 (pECKAilvBNC) (2010), J. Ind. Microbiol. Biotechnol., 37, 689-699.
[Singh 2011] Singh, V.; Chandra, D.; Srivastava, B.S.; Srivastava, R. Downregulation of Rv0189c, encoding a dihydroxyacid dehydratase, affects growth of Mycobacterium tuberculosis in vitro and in mice (2011), Microbiology, 157, 38-46.
[Oliver 2012] Oliver, J.D.; Kaye, S.J.; Tuckwell, D.; Johns, A.E.; Macdonald, D.A.; Livermore, J.; Warn, P.A.; Birch, M.; Bromley, M.J. The Aspergillus fumigatus dihydroxyacid dehydratase Ilv3A/IlvC is required for full virulence (2012), PLoS ONE, 7, e43559.
[Carsten 2015] Carsten, J.M.; Philipp, A.; Sieber, V. Characterization of recombinantly expressed dihydroxy-acid dehydratase from Sulfobus solfataricus - a key enzyme for the conversion of carbohydrates into chemicals (2015), J. Biotechnol., 211, 31-41.
[Lu 2015] Lu, J.; Brigham, C.J.; Plassmeier, J.K.; Sinskey, A.J. Characterization and modification of enzymes in the 2-ketoisovalerate biosynthesis pathway of Ralstonia eutropha H16 (2015), Appl. Microbiol. Biotechnol., 99, 761-774 .
[Gao 2018] Gao, H.; Azam, T.; Randeniya, S.; Couturier, J.; Rouhier, N.; Johnson, M.K. Function and maturation of the Fe-S center in dihydroxyacid dehydratase from Arabidopsis (2018), J. Biol. Chem., 293, 4422-4433 .
[Zhang 2015] Zhang, C.; Pang, Q.; Jiang, L.; Wang, S.; Yan, X.; Chen, S.; He, Y. Dihydroxyacid dehydratase is important for gametophyte development and disruption causes increased susceptibility to salinity stress in Arabidopsis (2015), J. Exp. Bot., 66, 879-888 .
[Wu 2018] Wu, C.; Lan, L.; Li, Y.; Nie, Z.; Zeng, R. The relationship between latex metabolism gene expression with rubber yield and related traits in Hevea brasiliensis (2018), BMC Genomics, 19, 897 .